Hierarchical stress response following exposure to increasing concentration of AEROSIL® 200 fumed amorphous silica NPs
High-throughput, quantitative assessment of the effects of low-dose silica nanoparticles on lung cells: grasping complex toxicity with a great depth of field. Cédric Pisani, et al. BMC Genomics. 2015;16(1):315. PMC4404697, F7

Hierarchical stress response following exposure to increasing concentration of AEROSIL® 200 fumed amorphous silica NPs. A549 cells (n = 3) were exposed for 24 h to increasing concentrations of fumed silica AEROSIL® 200 NPs (0.1, 1.0, 1.5, 3.0 and 6.0 μg/cm2). Between 1.0 and 1.5 μg/cm2, the silica NPs activated Rho signaling pathways and clathrin-mediated endocytosis. From 3.0 μg/cm2, proinflammatory effectors were activated and the “coagulation system pathway” was triggered. Beyond 6.0 μg/cm2, the pathways of “xenobiotic metabolism” and “acute phase response” were activated. The vertical scale represents the percentage of dead cells, as determined by ATP assays, in relation to the tested doses of silica NPs. These data exemplify the paradigm of dose dependent toxic events developed by Meng et al. []. This figure is freely adapted from their scheme with permission from Meng et al. [], American Chemical Society, although the quantitative data and pathways are those obtained in experiments described in the current article.

Candidate Mus musculus genes, from OCR of the figure and alias matching: Trem1, Rho, Nps
